Organism: Homo sapiens
Category: Metabolite Pathway / Drug Action

Description:
Arbekacin, trade name Habekacin, is an aminoglycoside antibiotic derived from dibekacin that inhibits bacterial protein synthesis. Arbekacin is prescribed to patients with sepsis and pneumonia resulting from MRSA. Arbekacin binds the bacterial 50S and 30S ribosomal subunit proteins and prevents the formation of the initiation complex with messenger RNA. More specifically, Arbekacin binds four nucleotides of the 16S rRNA and a single amino acid of protein S12. This interferes with the decoding site in the vicinity of nucleotide 1400 in 16S rRNA of the 30S subunit. This region interacts with the wobble base of the anticodon of tRNA. This causes interference of the initiation complex, misreading of mRNA so that incorrect amino acids are inserted into the polypeptide leading to nonfunctional or toxic peptides, and the breakup of polysomes into nonfunctional monosomes. Arbekacin is effective at treating Gram-positive bacteria like Staphylococcus aureus and Staphylococcus epidermidis and Gram-negative bacteria such as Pseudomonas aeruginosa.

Reactions and transport:
1. Adenosine triphosphate => Adenosine monophosphate + Pyrophosphate

Regulation:
Inhibition (-): Arbekacin inhibits bacterial ribosome; Arbekacin [Cytoplasm]; Bacterial Ribosome (rplS) [Cytoplasm]

Linked pathways:
Arbekacin inhibits bacterial ribosome

Proteins:
Bacterial Ribosome (rplS, P0A7K6)

Metabolites:
Adenosine monophosphate; Adenosine triphosphate; Arbekacin; Pyrophosphate

References:
PMID 25298740, PMID 25801559

Pathway: Arbekacin Action Pathway (SMP0000713, PW000690)